COG1 (component of oligomeric golgi complex 1)
Signalling relations curated in SPIKE. Organism: Homo sapiens.

- Interacts with: COG4 (Y2H) [PMID 17145710]